TFEB: innate immunity interactions
Curated in InnateDB. Organism: Homo sapiens.

Phosphorylation of TFEB by SRPK1 (phosphorylation reaction; SRPK1 as enzyme, TFEB as enzyme target). protein kinase assay, PMID 23602568